Caption: (A) Summary of neuroblast temporal patterning events from embryogenesis through the end of the neuroblast lineage in the early pupal stage. In the embryo, a neuroblast-intrinsic TTF cascade generates temporal patterning (see text for gene abbreviations). In the early larva, extrinsic nutritional cues generate the properly timed exit from quiescence. In the late larva, extrinsic hormonal cues generate a switch from early candidate TTFs to late candidate TTFs).(B) The nutritional extrinsic signaling pathway that triggers neuroblast exit from quiescence (see text for gene abbreviations).(C) Comparison of mushroom body neuroblast (MB NB) temporal pattering in the presence of dietary amino acids (top) or in the absence of dietary amino acids (bottom). Note the failure to undergo proper temporal patterning in the absence of extrinsic nutritional cues.
Paper: Playing well with others: extrinsic cues regulate neural progenitor temporal identity to generate neuronal diversity. Mubarak Hussain Syed, et al. Trends Genet. ;33(12):933-942. PMC5701851, Figure 2
Pathway figure: Playing well with others: extrinsic cues regulate neural progenitor temporal identity to generate neuronal diversity
